astCADBE
Escherichia coli K-12 MG1655, RegulonDB 14.5

Location: 1825955-1831982, reverse strand
Promoter sequences: the transcription start is the capital letter

Genes in order:
1. astC (b1748): succinylornithine transaminase
2. astA (b1747): arginine N-succinyltransferase
3. astD (b1746): aldehyde dehydrogenase
4. astB (b1745): N-succinylarginine dihydrolase
5. astE (b1744): succinylglutamate desuccinylase

Transcription units:
- astC, astA, astD, astB, astE, from promoter astCp1 (sigma70), start -31 from astC, sequence ggctggcacgaaccctgcaatctacatttacagcgcaaacattacttattattaacatatAaataacgaattatttactgt. Weak evidence, PMID 9696779.
- astC, astA, astD, astB, astE, from promoter astCp2 (sigma54), start -62 from astC, sequence tagcctccgccgtttatgcacttttatcactggctggcacgaaccctgcaatctacatttAcagcgcaaacattacttatt; activated by ArgR-L-arginine, NtrC-Pasp. Weak evidence, PMID 9696779.
- astC, astA, astD, astB, astE, from promoter astCp3 (sigma38), start -57 from astC, sequence tccgccgtttatgcacttttatcactggctggcacgaaccctgcaatctacatttacagcGcaaacattacttattattaa. Weak evidence, PMID 9696779.
